Pentose and Glucuronate Interconversions in Homo sapiens
Subsystem of iAT_PLT_636, a genome-scale metabolic model of Homo sapiens. It holds 6 reactions and 2 genes.

1. Gulonate dehydrogenase, endoplasmic reticulum, EC 1.1.1.19, 1.1.1.2
   D-Glucuronate + H+ + NADPH <=> L-gulonate + NADP+  (endoplasmic reticulum)

2. L-gulonate 3-dehydrogenase, EC 1.1.1.45
   L-gulonate + NAD+ <=> 3-Dehydro-L-gulonate + H+ + NADH  (cytosol)

3. Dehydro-L-gulonate decarboxylase, EC 4.1.1.34
   3-Dehydro-L-gulonate + H+ <=> CO2 + L-Xylulose  (cytosol)

4. Xylulose reductase, EC 1.1.1.10
   H+ + NADPH + L-Xylulose <=> NADP+ + Xylitol  (cytosol)
   Genes: DCXR

5. Xylitol dehydrogenase  D xyulose forming, EC 1.1.1.14, 1.1.1.9
   NAD+ + Xylitol <=> H+ + NADH + D-Xylulose  (cytosol)

6. Xylulokinase, EC 2.7.1.17
   ATP + D-Xylulose => ADP + H+ + D-Xylulose 5-phosphate  (cytosol)
   Genes: XYLB

Genes: DCXR, XYLB